A compound

## Properties
  Formula: C30H44O8
  Exact mass: 532.3036
  Mol weight: 532.66

## Classification
  Phytochemical compounds > Terpenoids > Diterpenoids (C20) > Daphnanes

Name of this compound: Simplexin
KEGG compound C09185

## Cross-references
  CAS: 1404-62-2
  PubChem: 11377
  KNApSAcK: C00003482
  NIKKAJI: J37.161K
